MNXR107662: indole-3-ethanol:NADP+ oxidoreductase

Reaction: indole-3-ethanol + NADP(+) = H(+) + indole-3-acetaldehyde + NADPH
Mass and charge balanced.
Compounds:
- indole-3-ethanol (MNXM1686; chebi:17890), C10H11NO, charge 0, SMILES OCCC1=CNC2=C1C=CC=C2
- NADP(+) (MNXM5; chebi:58349), C21H25N7O17P3, charge -3, SMILES NC(=O)C1=CC=C[N+]([C@@H]2O[C@H](COP(=O)([O-])OP(=O)([O-])OC[C@H]3O[C@@H](N4C=NC5=C4N=CN=C5N)[C@H](OP(=O)([O-])[O-])[C@@H]3O)[C@@H](O)[C@H]2O)=C1
- H(+) (MNXM1; mnx:PROTON), H, charge 1, SMILES [H+]
- indole-3-acetaldehyde (MNXM518; chebi:18086), C10H9NO, charge 0, SMILES O=CCC1=CNC2=C1C=CC=C2
- NADPH (MNXM738702; chebi:57783), C21H26N7O17P3, charge -4, SMILES NC(=O)C1=CN([C@@H]2O[C@H](COP(=O)([O-])OP(=O)([O-])OC[C@H]3O[C@@H](N4C=NC5=C4N=CN=C5N)[C@H](OP(=O)([O-])[O-])[C@@H]3O)[C@@H](O)[C@H]2O)C=CC1
EC numbers: 1.1.1.191 (indole-3-acetaldehyde reductase (NADPH)); 1.1.1.2 (alcohol dehydrogenase (NADP(+))); 1.1.1.21 (aldose reductase)

The same reaction in each source database:
- KEGG R02680 (indole-3-ethanol:NADP+ oxidoreductase): Indole-3-ethanol + NADP+ <=> Indole-3-acetaldehyde + NADPH + H+
- MetaCyc 1.1.1.191-RXN (indole acetaldehyde reductase): (indol-3-yl)ethanol + NADP+ <=> H+ + NADPH + (indol-3-yl)acetaldehyde
- Rhea 17037: indole-3-ethanol + NADP(+) = indole-3-acetaldehyde + NADPH + H(+)
- SABIO-RK 2575: NADP+ + Indole-3-ethanol = H+ + NADPH + Indole-3-acetaldehyde
- ModelSEED rxn01939 (indole-3-ethanol:NADP+ oxidoreductase; R02680; indole acetaldehyde reductase): NADP + Tryptophol = NADPH + H+ + Indoleacetaldehyde
